MNXR135787: enoyl-[acyl-carrier-protein] reductase (NADH) (n-C18:1)

Reaction: NADH (MNXM10) + Trans-3-cis-11-vacceoyl-[acyl-carrier protein] (MNXM5958) = Oleoyl-[acyl-carrier protein] (MNXM728703) + NAD(+) (MNXM8)
Not balanced or not checked.
Compounds:
- NADH (MNXM10; chebi:57945), C21H27N7O14P2, charge -2, SMILES NC(=O)C1=CN([C@@H]2O[C@H](COP(=O)([O-])OP(=O)([O-])OC[C@H]3O[C@@H](N4C=NC5=C4N=CN=C5N)[C@H](O)[C@@H]3O)[C@@H](O)[C@H]2O)C=CC1
- Trans-3-cis-11-vacceoyl-[acyl-carrier protein] (MNXM5958; biggM:t3c11vaceACP)
- Oleoyl-[acyl-carrier protein] (MNXM728703; keggC:C01203), C18H33OS*, charge 0, SMILES [*]SC(=O)CCCCCCC/C=C\CCCCCCCC
- NAD(+) (MNXM8; chebi:57540), C21H26N7O14P2, charge -1, SMILES NC(=O)C1=CC=C[N+]([C@@H]2O[C@H](COP(=O)([O-])OP(=O)([O-])OC[C@H]3O[C@@H](N4C=NC5=C4N=CN=C5N)[C@H](O)[C@@H]3O)[C@@H](O)[C@H]2O)=C1
EC numbers: 1.3.1.9 (enoyl-[acyl-carrier-protein] reductase (NADH))

The same reaction in each source database:
- ModelSEED rxn08398 (enoyl-[acyl-carrier-protein] reductase (NADH) (n-C18:1); EAR181x): NADH + H+ + trans-3-cis-11-vacceoyl-[acyl-carrier protein] = NAD + Octadecenoyl-ACP
